A human signalling or metabolic network element (an asterisk marks a variant)

## Definition
Glutamate -> GRM1 -> GNAQ -> PLCB -> IP3 -> ITPR1* -> Ca2+

## Steps
Step 1: Glutamate (L-Glutamate) activates GRM1.
Step 2: GRM1 activates GNAQ.
Step 3: GNAQ activates PLCB (PLCB1, PLCB2, PLCB3, PLCB4).
Step 4: PLCB leads to IP3 (D-myo-Inositol 1, 4, 5-trisphosphate).
Step 5: IP3 activates ITPR1*.
Step 6: ITPR1* leads to Ca2+ (Calcium cation).

## Variants
- 3708v1 (ITPR1*)  ITPR1 activating mutation

## Metabolites
- L-Glutamate (C00025)
- D-myo-Inositol 1,4,5-trisphosphate (C01245)
- Calcium cation (C00076)

## Genes
- GRM1; glutamate metabotropic receptor 1 (GeneID 2911)
- GNAQ; G protein subunit alpha q (GeneID 2776)
- PLCB1; phospholipase C beta 1 (GeneID 23236)
- PLCB2; phospholipase C beta 2 (GeneID 5330)
- PLCB3; phospholipase C beta 3 (GeneID 5331)
- PLCB4; phospholipase C beta 4 (GeneID 5332)
- ITPR1; inositol 1,4,5-trisphosphate receptor type 1 (GeneID 3708)

The network described above: Mutation-activated ITPR1 to mGluR1-TRPC3 signaling pathway
KEGG network element N00958, Homo sapiens
Type: Variant

## Network maps
- Spinocerebellar ataxia (nt06462)
- Pathways of neurodegeneration (nt06466)

## Pathways
- Spinocerebellar ataxia (hsa05017)

## Diseases
- Spinocerebellar ataxia (SCA) (H00063)

## References
- Mark MD et al. Keeping Our Calcium in Balance to Maintain Our Balance. Biochem Biophys Res Commun 483:1040-1050 (2017) doi:10.1016/j.bbrc.2016.07.020
- Tada M et al. Roles of inositol 1,4,5-trisphosphate receptors in spinocerebellar ataxias. Neurochem Int 94:1-8 (2016) doi:10.1016/j.neuint.2016.01.007
- Casey JP et al. A novel gain-of-function mutation in the ITPR1 suppressor domain causes spinocerebellar ataxia with altered Ca(2+) signal patterns. J Neurol 264:1444-1453 (2017) doi:10.1007/s00415-017-8545-5
